Curated chemical-gene interactions, Comparative Toxicogenomics Database
Organism: Gallus gallus

Effects on cell and tissue processes:
- the compound inhibits the reaction [OVAL protein results in increased leukocyte migration involved in inflammatory response], in Lung (PMID 18563360)

Compound: Albuterol (MeSH D000420)
